Organism: Homo sapiens
Assembly: Heterodimer

Components:
FOXP2 (Forkhead box protein P2, UniProt O15409), 1 copy
FOXP4 (Forkhead box protein P4, UniProt Q8IVH2), 1 copy

Evidence: physical interaction evidence used in manual assertion (ECO:0000353); intact:EBI-26615467
References: PMID 25027557, PMID 37485372

Complex: FOXP2-FOXP4 transcription factor complex
Complex Portal accession: CPX-8805

Transcriptional regulator with a role in the development of the central nervous system, regulating transcription of genes involved in early neuronal development mainly through transcriptional repression.

Properties: Forms an intertwined, domain-swapped dimer in the absence of DNA. FOXP dimers can bind two separate DNA sites.

Gene Ontology: core promoter sequence-specific DNA binding (GO:0001046); negative regulation of DNA-templated transcription (GO:0045892); DNA-binding transcription factor activity, RNA polymerase II-specific (GO:0000981); transcription regulator complex (GO:0005667); nucleus (GO:0005634)